Reaction: S-adenosyl-L-homocysteine + H(+) + fecosterol = S-adenosyl-L-methionine + zymosterol
Mass and charge balanced.
Compounds:
- S-adenosyl-L-homocysteine (MNXM1102167; chebi:57856), C14H20N6O5S, charge 0, SMILES NC1=NC=NC2=C1N=CN2[C@@H]1O[C@H](CSCC[C@H]([NH3+])C(=O)[O-])[C@@H](O)[C@H]1O
- H(+) (MNXM1; mnx:PROTON), H, charge 1, SMILES [H+]
- fecosterol (MNXM731707; chebi:17038), C28H46O, charge 0, SMILES C=C(CC[C@@H](C)[C@H]1CC[C@H]2C3=C(CC[C@]12C)[C@@]1(C)CC[C@H](O)C[C@@H]1CC3)C(C)C
- S-adenosyl-L-methionine (MNXM1363767; chebi:59789), C15H23N6O5S, charge 1, SMILES C[S+](CC[C@H]([NH3+])C(=O)[O-])C[C@H]1O[C@@H](N2C=NC3=C2N=CN=C3N)[C@H](O)[C@@H]1O
- zymosterol (MNXM738369; chebi:18252), C27H44O, charge 0, SMILES CC(C)=CCC[C@@H](C)[C@H]1CC[C@H]2C3=C(CC[C@]12C)[C@@]1(C)CC[C@H](O)C[C@@H]1CC3

The same reaction in each source database:
- BiGG: S-Adenosyl-L-homocysteine + H+ + Fecosterol C28H46O = S-Adenosyl-L-methionine + Zymosterol C27H44O
- KEGG: S-Adenosyl-L-methionine + Zymosterol <=> S-Adenosyl-L-homocysteine + Fecosterol
- MetaCyc: S-adenosyl-L-methionine + zymosterol => H+ + S-adenosyl-L-homocysteine + fecosterol
- Rhea: zymosterol + S-adenosyl-L-methionine = fecosterol + S-adenosyl-L-homocysteine + H(+)
- ModelSEED: S-Adenosyl-L-methionine + Zymosterol = S-Adenosyl-homocysteine + H+ + Fecosterol

Names: S adenosyl methionine delta 24 sterol c methyltransferase; S-adenosyl-L-methionine:zymosterol C-methyltransferase; S-Adenosyl-L-methionine:zymosterol C-methyltransferase; 24-sterol C-methyltransferase; R04427; S-adenosyl-4-methionine:sterol delta24-methyltransferase; S-adenosyl-L-methionine:delta24(23)-sterol methyltransferase; S-adenosyl-L-methionine:zymosterol 24-C-methyltransferase; S-adenosyl-methionine delta-24-sterol-c-methyltransferase; SMT1; Sterol 24-C-methyltransferase; delta(24)-sterol C-methyltransferase; delta24-methyltransferase; delta24-sterol methyltransferase; phytosterol methyltransferase; sterol 24-C-methyltransferase; zymosterol-24-methyltransferase; RXN3O-178.m; rxn806_v
EC numbers: 2.1.1.41 (sterol 24-C-methyltransferase)
Source identifiers: BiGG SAM24MT, KEGG R04427, MetaCyc RXN3O-178, Rhea 21128, ModelSEED rxn03063, ModelSEED rxn28840, ModelSEED rxn32025
MetaNetX MNXR197765
